O1a-O2x:*-P1b:C1y-C1y; P1b-P1b:O2b+*-*+O2x:O1c+O1c+O2b-O1c+O1c+O2x
KEGG reaction class RC00915 (atom-type changes at the reaction centre, the different atoms and the matched atoms)

Substrate-product pairs
- 1-Phosphatidyl-D-myo-inositol / D-myo-Inositol 1,2-cyclic phosphate
- 6-(alpha-D-Glucosaminyl)-1-phosphatidyl-1D-myo-inositol / 6-(alpha-D-Glucosaminyl)-1D-myo-inositol 1,2-cyclic phosphate
- Soluble variant-surface-glycoprotein / Variant-surface-glycoprotein 1,2-dimyristyl-sn-phosphatidylinositol

Reactions
- 1-Phosphatidyl-D-myo-inositol <=> D-myo-Inositol 1,2-cyclic phosphate + 1,2-Diacyl-sn-glycerol (R03364)
- Variant-surface-glycoprotein 1,2-dimyristyl-sn-phosphatidylinositol <=> Soluble variant-surface-glycoprotein + 1,2-Dimyristyl-sn-glycerol (R04459)
- 6-(alpha-D-Glucosaminyl)-1-phosphatidyl-1D-myo-inositol <=> 6-(alpha-D-Glucosaminyl)-1D-myo-inositol 1,2-cyclic phosphate + 1,2-Diacyl-sn-glycerol (R07635)
